Reaction: H2O + dTTP <-> Phosphate + TDP (SABIO-RK)

Homo sapiens: acid phosphatase (EC 3.1.3.2), ACP5 (P13686). Source: Purification and characterization of a tartrate-resistant acid phosphatase from human osteoclastomas (PMID 2775236).
  dTTP + H2O => Phosphate + TDP; tissue osteoclastoma cell; rate law Michaelis-Menten; pH 5.7, 25 °C; concentration(unknown compound) 0.00025 to 0.004 M, concentration(dTTP) 0.00025 to 0.004 M, kcat/Km(dTTP) 358 M^-1 s^-1, kcat 107 s^-1, Km(dTTP) 0.000299 M
Homo sapiens: nucleoside-triphosphatase (EC 3.6.1.15), NTPCR (Q9BSD7). Source: NMR structure and functional characterization of a human cancer-related nucleoside triphosphatase (PMID 17291528).
  H2O + dTTP => Phosphate + TDP; rate law Michaelis-Menten; recombinant; pH 7, 25 °C; Km(dTTP) 7e-06 ± 1e-06 M, kcat 0.0074 ± 0.0002 s^-1, concentration(dTTP) 8e-06 to 0.00015 M, concentration(unknown compound) 5e-06 M, kcat/Km(dTTP) 1100 ± 200 M^-1 s^-1